Organism: Homo sapiens

Regulation collected from pathway and interaction resources:
Signalling regulators without a cited paper, each activates [this complex]: MAD1L1 [KEGG-MEDICUS]

Intercellular roles and location: intracellular

Target: BUB1B+BUB3+MAD2L2
Identifier: complex of O43684_O60566_Q9UI95